Reaction: NADH + H+ + 9,10-Phenanthroquinone <-> NAD+ + Phenanthrene-9,10-diol (SABIO-RK)

Bos taurus: prostaglandin-F synthase (EC 1.1.1.188), AKR1C3 (P52897). Source: Purification and characterization of prostaglandin F synthase from bovine liver (PMID 1605628).
  H+ + NADH + 9,10-Phenanthroquinone => NAD+ + Phenanthrene-9,10-diol; tissue liver; rate law Michaelis-Menten; pH 6.5, 37 °C; Km(NADH) 0.0008 M, Vmax 1.593e-05 mol s^-1 g^-1, concentration(9,10-Phenanthroquinone) 1e-05 M
Enterococcus faecalis: NADH peroxidase (EC 1.11.1.1), npr (P37062). Source: Quinone reductase reaction catalyzed by Streptococcus faecalis NADH peroxidase (PMID 7756294).
  NADH + 9,10-Phenanthroquinone + H+ => NAD+ + Phenanthrene-9,10-diol; rate law Michaelis-Menten; pH 7.5, 25 °C; kcat 2 ± 0.6 s^-1, kcat/Km(9,10-Phenanthroquinone) 6.3e+04 ± 9000 M^-1 s^-1, Km(9,10-Phenanthroquinone) 0.00027 ± 8e-05 M
Homo sapiens: With NAD(+) or NADP(+) as acceptor (EC 1.1.1), HSD17B8 (Q92506), CBR4 (Q8N4T8), CBR4 (Q8N4T8). Source: 17beta-hydroxysteroid dehydrogenase type 8 and carbonyl reductase type 4 assemble as a ketoacyl reductase of human mitochondrial FAS (PMID 19571038).
  NADH + 9,10-Phenanthroquinone => NAD+ + Phenanthrene-9,10-diol; recombinant; pH 7.5, 22 °C; concentration(unknown compound) 0.00012 mg/ml, kcat/Km(9,10-Phenanthroquinone) 5.3e+05 M^-1 s^-1, Km(9,10-Phenanthroquinone) 7.5e-06 ± 2.5e-06 M, kcat 4 ± 0.5 s^-1, concentration(NADH) 0.0001 M
Homo sapiens: 1,5-anhydro-D-fructose reductase (EC 1.1.1.263), AKR1E2 (Q96JD6). Source: Human testis specific protein: a new member of aldo-keto reductase superfamily (PMID 12604216).
  9,10-Phenanthroquinone + H+ + NADH => Phenanthrene-9,10-diol + NAD+; tissue testis; recombinant; pH 7, 25 °C; Km(NADH) 0.0023 M
Rattus norvegicus: 3alpha-hydroxysteroid dehydrogenase (A-specific) (EC 1.1.1.213), Akr1c9 (P23457). Source: Identification of 7 alpha,12 alpha-dihydroxy-5 beta-cholestan-3-one 3 alpha-hydroxysteroid dehydrogenase (PMID 3459552).
  NADH + H+ + 9,10-Phenanthroquinone => Phenanthrene-9,10-diol + NAD+; tissue liver; rate law Michaelis-Menten; recombinant; pH 7.4, 30 °C; concentration(NADH) 0.0001 M, Km(9,10-Phenanthroquinone) 5.1e-06 M, kcat 0.1217 s^-1, concentration(9,10-Phenanthroquinone) 0 to 0.0001 M, kcat/Km(9,10-Phenanthroquinone) 2.383e+04 M^-1 s^-1
Rattus norvegicus: 3alpha-hydroxysteroid dehydrogenase (B-specific) (EC 1.1.1.50).
  9,10-Phenanthroquinone + H+ + NADH => Phenanthrene-9,10-diol + NAD+; pH 6, 25 °C; specific enz. activity 9.5e-05 mol s^-1 g^-1, concentration(NADH) 0.00018 M, concentration(9,10-Phenanthroquinone) 4e-05 M, Km(9,10-Phenanthroquinone) 1.4e-06 M
  NADH + 9,10-Phenanthroquinone + H+ => NAD+ + Phenanthrene-9,10-diol; rate law Competitive inhibition; pH 6, 25 °C; concentration(9,10-Phenanthroquinone) 4e-05 M, Ki(Indomethacin) 2e-07 M, concentration(Indomethacin) 1e-07 to 8e-06 M, IC50(Indomethacin) 7.35e-07 M, concentration(NADH) 0.00018 M
Rattus norvegicus: 3alpha-hydroxysteroid dehydrogenase (B-specific) (EC 1.1.1.50). Source: Purification and properties of a 3 alpha-hydroxysteroid dehydrogenase of rat liver cytosol and its inhibition by anti-inflammatory drugs (PMID 6435601).
  9,10-Phenanthroquinone + H+ + NADH => NAD+ + Phenanthrene-9,10-diol; tissue liver; pH 6, 25 °C; Vmax 6.233e-05 ± 3.667e-06 mol s^-1 g^-1, Km(9,10-Phenanthroquinone) 4.88e-06 ± 7.4e-07 M, concentration(NADH) 0.00018 M, Vmax/Km(9,10-Phenanthroquinone) 12.77 l g^-1 s^-1, concentration(9,10-Phenanthroquinone) 2e-06 to 2e-05 M
Rattus norvegicus: 3(or 17)beta-hydroxysteroid dehydrogenase (EC 1.1.1.51), Akr1c12 (Q2MHD9). Source: Molecular cloning of a novel type of rat cytoplasmic 17beta-hydroxysteroid dehydrogenase distinct from the type 5 isozyme (PMID 16788056).
  H+ + NADH + 9,10-Phenanthroquinone => Phenanthrene-9,10-diol + NAD+; tissue liver; rate law Michaelis-Menten; recombinant; pH 7.4, 25 °C; kcat 2.617 s^-1, concentration(NADH) 0.0001 M, kcat/Km(9,10-Phenanthroquinone) 6.55e+06 M^-1 s^-1, Km(9,10-Phenanthroquinone) 4e-07 M